setanaxib
Mus musculus, Comparative Toxicogenomics Database, MeSH C576694

Effects on cell and tissue processes:
- setanaxib inhibits the reaction [Zinc results in increased positive regulation of cell death], in Microglia, Cells, Cultured (PMID 28322340)
- setanaxib inhibits the reaction [Zinc results in increased positive regulation of cytosolic calcium ion concentration], in Microglia, Cells, Cultured (PMID 28322340)
- setanaxib inhibits the reaction [Zinc results in increased positive regulation of NAD+ ADP-ribosyltransferase activity], in Microglia, Cells, Cultured (PMID 28322340)
- setanaxib inhibits the reaction [Zinc results in increased positive regulation of reactive oxygen species biosynthetic process], in Microglia, Cells, Cultured (PMID 28322340)
